Organism: Homo sapiens
Category: Drug Action

Compounds and other labels in the diagram
Oxiconazole

Pathway: Oxiconazole Drug Metabolism Action Pathway (PW144368)